Regulon: cg0039 regulon
Species: Corynebacterium glutamicum ATCC 13032
Database: Abasy Atlas

Activated targets (1):
- ohr (cg0040), hypothetical protein: strong evidence
